SynGO synapse annotation of Arfgap3
Organism: Mus musculus
Type: Gene Ontology causal activity model
Rationale: Results section: "ArfGAP3 is involved in endocytic vesicle retrieval at the photoreceptor synapse" -Literal: "Therefore, we tested whether ArfGAP3 is involved in this process (Fig. 15). We added FM1-43 to the extracellular medium to compare endocytic uptake in photoreceptors that were either electroporated with ArfGAP3-mcherry or mcherry alone. In mcherry-electroporated photoreceptors, there was an intense uptake of FM1-43 (Fig. 15A,B). The uptake of FM1-43 in mcherry-transfected photoreceptors was similar to the FM1-43 uptake in nontransfected photoreceptors (data not shown). In contrast to mcherry-transfected photoreceptors, ArfGAP3-overexpressing transfected photoreceptors showed a very strong inhibition of FM1-43 uptake (Fig. 15C,D) indicating that ArfGAP3 is essentially involved in endocytosis at the photoreceptor synapse". Experimental description: Materials and Methods section: "ELECTROPORATION OF ISOLATED MOUSE RETINAS AND RETINAL EXPLANT CULTURE.": -Literal: "Electroporation of adult mouse retinas was performed largely as previously described (Donovan and Dyer, 2006; Briggman and Euler, 2011; Vergara et al., 2013)."
Gene products: Arfgap3

Annotated activities:
1. activity of Arfgap3 [cell-based assay, immunodetection assay, wide-field fluorescence microscopy: PMID 24719103]
   part of: presynaptic endocytosis (occurs in photoreceptor ribbon synapse) [PMID 24719103]